Possible Homo sapiens genes, matched automatically to the figure's text: MTOR, GSK3B, EZH2, CTNNB1, SIAH1, CCAT2
Possible Mus musculus genes, matched automatically to the figure's text: Mtor, Ezh2, Ctnnb1

Caption: Cross-talking between Wnt signaling and other biomolecules and signaling pathways. A) TGF-β1 enhances Wnt signaling via Fzd receptors. B) EZH2 activates Wnt/β-catenin by the epigenetic silencing of GSK-3β. C) DIF-1 inhibits Wnt signaling pathway through suppressing β-catenin. D) The suppressive activity of miR-328 in Wnt signaling ascribes to downregulation of TCF. E) Slug can inhibit the activity of Wnt/β-catenin pathway. F) miR-142-3p downregulates Fzd7, resulting in suppressing Wnt signaling activity. G) AMPK activators inhibit the Wnt/β-catenin pathway by suppressing DVL protein synthesis via AMPK/mTOR signaling. H) miR-135 downregulates β-catenin via suppressing the expression of Siah-1, thereby contributing to inhibition of Wnt signaling pathway. I) Interaction between CCAT2 and TCF contributes to the activation of Wnt signaling pathway.
Paper: Wnt signaling in cervical cancer?. Min Yang, et al. J Cancer. 2018;9(7):1277-1286. PMC5907676, F3
Pathway figure: Cross-talk between Wnt and signaling pathways
